YTH domain containing N6-methyladenosine readers
Organism: Homo sapiens
Source: HGNC, mainclass

Members (5):
1. YTHDC1, YTHDC2, YTHDF1, YTHDF2, YTHDF3